MSH6 (SGD:S000002504)
Organism: Saccharomyces cerevisiae S288C
Type: Gene Ontology causal activity model

Annotated activities:
- MSH6 has ATP binding [PMID 9545323]
- MSH6 has ATP hydrolysis activity [PMID 9819445]
- MSH6 has four-way junction DNA binding [PMID 10066781]
- MSH6 acts in interstrand cross-link repair [PMID 22912599]
- MSH6 acts in mismatch repair [PMID 9520271]
- MSH6 acts in meiotic mismatch repair [PMID 16702432]
- MSH6 acts in replication fork arrest [PMID 27045900]
Other statements:
- MSH6 (contributes to guanine/thymine mispair binding) [PMID 8816473]
- MSH6 (contributes to single base insertion or deletion binding) [PMID 8816473]
- MSH6 (located in cytoplasm) [PMID 22842922]
- MSH6 (located in nucleus) [PMID 22842922]
- MSH6 (part of MutSalpha complex) [PMID 8816473]